Organism: Salmonella agona (strain SL483)

Member: 7-cyano-7-deazaguanine synthase, gene queC (SeAg_B0495), UniProt B5EXJ5, EC 6.3.4.20
  7-carboxy-7-carbaguanine + NH4(+) + 2 ATP => 7-cyano-7-carbaguanine + 2 AMP + 2 diphosphate + 2 H(+) [RHEA:27982]
  7-carboxy-7-carbaguanine + ATP + H(+) => 7-carboxyadenylyl-7-carbaguanine + diphosphate [RHEA:85175]
  7-carboxyadenylyl-7-carbaguanine + NH4(+) => 7-amido-7-carbaguanine + AMP + 2 H(+) [RHEA:85179]
  7-amido-7-carbaguanine + ATP => 7-iminomethyladenylyl-7-carbaguanine + diphosphate [RHEA:85183]
  7-iminomethyladenylyl-7-carbaguanine => 7-cyano-7-carbaguanine + AMP + H(+) [RHEA:85187]
  Cofactors: Zn(2+)
  Evidence for the pathway: by sequence model

Pathway: 7-cyano-7-deazaguanine biosynthesis (purine metabolism) in Salmonella agona (strain SL483).
